Regulon: FadR regulon
Organism: Shewanella sp MR-4
Source: RegPrecise 3
Regulator type: Transcription factor
Regulation mode: repressor (activator)
Size: 7 genes in 6 operons
Method: comparative genomics reconstruction; positions are relative to the first gene's start codon
Biological process: Fatty acid degradation
Effector: Palmitoyl-CoA; Oleoyl-CoA
Regulator family: GntR/Others
Regulator locus tag: Shewmr4_1568
Regulog: FadR - Shewanellaceae

Regulated operons:
- SO4716. Site: AACTGGCCAGACCTGTT at -92 (score 5.3). Genes: SO4716 (Shewmr4_3871): Acetyltransferase, GNAT family.
- fadI-fadJ. Site: TAATGGTCAGACCTGTT at -113 (score 5.2). Genes: fadI (Shewmr4_1407): FadI component of anaerobic fatty acid oxidation complex; fadJ (Shewmr4_1408): FadJ component of anaerobic fatty acid oxidation complex.
- fadL. Sites: ATCTGGCCAGACCATTC at -196 (score 4.8); ATCTGGTCGGACTTGTT at -125 (score 5.1). Genes: fadL (Shewmr4_1397): Long-chain fatty acid transport protein.
- SO0572. Site: TTCTGGCCTGACCAGTA at -29 (score 4.9). Genes: SO0572 (Shewmr4_0573): Enoyl-CoA hydratase (EC 4.2.1.17).
- fadR. Site: CTCTGGTATGATCAGTG at -53 (score 3.4). Genes: fadR (Shewmr4_1568): Transcriptional regulator for fatty acid degradation FadR, GntR family.
- fadE. Site: CACAGGTCAGACCACAA at -94 (score 4.2). Genes: fadE (Shewmr4_2146): Acyl-CoA dehydrogenase, short-chain specific (EC 1.3.99.2).
